Increase, Mitochondrial dysfunction leads to Increase, Cytotoxicity (renal tubular cell)
Key event relationship 3134, AOP-Wiki
Upstream event: Increase, Mitochondrial dysfunction
Downstream event: Increase, Cytotoxicity (renal tubular cell)

Part of:
- Inhibition of mitochondrial DNA polymerase gamma leading to kidney toxicity (AOP 256)
- Inhibition of mitochondrial electron transport chain (ETC) complexes leading to kidney toxicity (AOP 437)

Description:
Mitochondria are an essential organelle in ROS production, ATP production, and have a crucial role in regulating both apoptotic and necrotic death (Bhatia, Capili, and Choi, 2020; Wang et al., 2016; Gao et al., 2019). This is particularly notable for renal tubular cells due to their high energy demands for filtration (Cohen, 1986). When mitochondria are damaged and their membrane potential is dissipated, the mitochondrial permeability transition pore (mPTP) is opened and they release cytochrome c (Cyt c), pro-apoptotic caspases, and apoptosis-inducing factor (AIF) (Mao et al., 2010; Galluzzi et al., 2018; Garrido et al., 2006). Cyt c is a protein that triggers apoptosis or necrosis by allosterically activating apoptosis-protease activating factor 1 (APAF 1) (Mao et al., 2010; Galluzzi et al., 2018; Garrido et al., 2006). APAF 1 is then able to cleave caspases 9 and 3, which lead to the induction of a caspase cascade that triggers apoptosis (Mao et al., 2010; Galluzzi et al., 2018; Garrido et al., 2006). Caspase-independent apoptosis is also triggered by the opening of the mPTP, causing the release of AIF which triggers DNA condensation into chromosomes and degradation in a characteristic manner (Sevrioukova, 2011). Mitochondrial dysfunction therefore leads to not only further oxidative stress, but also to cell death (Bhatia, Capili, and Choi, 2020; Wang et al., 2016; Zhan et al., 2013).

Biological plausibility:
The evidence of biological plausibility between increased mitochondrial dysfunction and renal tubular cytotoxicity is strong, as it is detailed in numerous review articles (Bhatia, Capili, and Choi, 2020; Zhan et al., 2013; Gao et al., 2019; Garrido et al., 2006). Mitochondrial dysfunction includes the inhibition of calcium accumulation in the mitochondria, loss of mitochondrial membrane potential, the opening of the mitochondrial permeability transition pore, increased mitochondrial swelling, decreased ATP production, and mitochondrial depolarization (Bhatia, Capili, and Choi, 2020; Zhan et al., 2013; Gao et al., 2019; Garrido et al., 2006).
The induction of the permeability transition of the mitochondrial inner membrane in particular leads to the opening of the mitochondrial permeability transition pore (Mao et al., 2010). This allows the release of several pro-apoptotic molecules to the cytosol, including Cyt c, apoptosis-inducing factor (AIF), and the pro-caspases-2, -3, and -9 (Garrido et al., 2006). Mitochondrial dysfunction can trigger apoptosis through the use of caspase-dependant and independent pathways (Bhatia, Capili, and Choi, 2020; Zhan et al., 2013; Gao et al., 2019; Garrido et al., 2006). The caspase-dependant pathway of apoptosis induction requires Cyt c. Cyt c is an electron carrier in the mitochondrial electron transport chain (Mao et al., 2010). When released from the mitochondrial it is able to allosterically activate a protein called apoptosis protease activating factor-1 (APAF-1) (Mao et al., 2010). APAF-1 is required for the proteolysis of caspases-9 and -3, which are able of inducing a caspase cascade that results in apoptosis (Mao et al., 2010). The opening of the MPTP is also able to induce a cascade-independent method of cell death via the protein AIF (Mao et al., 2010; Sevrioukova, 2011). AIF is a protein that is normally located on the inner mitochondrial membrane of the mitochondria (Sevrioukova, 2011). When released to the cytosol, AIF undergoes proteolysis and is transported to the nucleus of the cell and induces the condensation of chromatin, as well as characteristic degradation of the cell’s DNA to induce apoptosis in a caspase-independent manner (Sevrioukova, 2011)

Empirical evidence:
One article found that pig kidneys treated with varying concentrations of cisplatin for 10 minutes showed that mitochondrial membrane potential was significantly decreased at a concentration of only 10 μM and cell viability was not significantly decreased until 30 μM (Kruidering et al., 1997). Another article found that treatment with cadmium for 3 hours on human kidney cells caused significant inhibition of resting respiration rates at a concentration of 100 μM and significant inhibition of cell viability at a concentration of 500 μM (Belyaeva et al., 2012). An article examining rat brain mitochondria treated with uranium for 1 hour also showed that treatment with 50 μM uranium caused significant increase in mitochondrial membrane potential and treatment with 100 μM uranium induced a significant decrease in cell viability (Shaki et al., 2012). A study examining the effects of silver nitrate treatment on human bronchial epithelial cells, showed that treatment for 24 hours induced significant mitochondrial dysfunction at a dose of 1.0 μM and cell death was significantly increased at a dose of 5.0 μM (Miyayama et al., 2013). An article investigating the nephrotoxic effects of arsenic on isolated rat kidneys also found that mitochondrial membrane potential (MMP) collapse and Cyt c release were both significantly elevated when the rat kidney cells were treated with 50 and 100 μM for 1 hour, respectively (Hassani et al., 2015).
Temporal concordance
There are currently few articles available that show temporal concordance for mitochondrial dysfunction leading to renal tubular cytotoxicity. One article assessed the effect of uranyl nitrate treatment on normal rat kidney proximal cells and found that mitochondrial membrane potential was significantly decreased after 18 hours of treatment with 600 μM of uranyl nitrate while cell viability was not significant until 24 hours of treatment (Thiébault et al., 2007).
Incidence concordance
Another article found that treating human kidney cells with mercury for 3 hours caused significant inhibition of resting respiration rates and significant inhibition of cell viability both at a concentration of 50 μM (Belyaeva et al., 2012). Copper nanoparticles were also able to induce notable mitochondrial dysfunction and nephrotoxicity in pig kidneys treated for 12 hours with 20 and μg/mL (Zhang et al., 2018). Another article investigated the effects of treatment with varyiousheavy metal nanoparticles and micrometer particles on an alveolar type-II epithelial cell line (Karlsson et al., 2009). They found that iron(II) oxide nanoparticles had a 4.1-fold increase in mitochondrial depolarization and a 3.5-fold increase in non-viable cells.

Uncertainties and inconsistencies:
- In an article studying the nephrotoxic effects of cisplatin treatment in rat kidneys, they found that treatment with 10 mg/kg bodyweight of cisplatin for 72 hours caused only a 0.3-fold decrease in the level of ATP content in the cell but induced a 1.8-fold increase in the level of executioner caspase-3 activity (Santos et al., 2007).
- In an article assessing the effects of depleted uranium on human kidney cells, mitochondrial membrane potential was increased significantly by only 3.9-fold when cells were treated with 500 μM for 24 hours (Hao et al., 2014). However, under the same conditions, cytotoxicity was elevated 6.5-fold. (Hao et al., 2014).
- A study assessing depleted uranium treatment on human embryonic kidney cells also found that only a 3.6-fold increase in membrane potential occurred for cells treated with depleted uranium, while a 5.6-fold increase was seen in cell death compared to the control (Hao et al., 2016).
- Another article investigated the effects of treatment with various heavy metal nanoparticles and micrometer particles on an alveolar type-II epithelial cell line. In addition, copper oxide nanoparticles and micrometer particles both showed 27.1-fold and 12.1-fold increases in mitochondrial depolarization while cytotoxicity was increased by 56.4-fold and 18.2-fold, respectively (Karlsson et al., 2009).

Known modulating factors:
There are several known modulating factors that affect the relationship between mitochondrial dysfunction and cell death. One known modulating factor of this variation is mitochondrial biogenesis (Jornayvaz and Shulman, 2010). Mitochondrial biogenesis is the ratio of growth, division, and recycling of existing mitochondria in the cell. Mitochondrial biogenesis itself is influenced by a variety of factors such as exercise levels, cell division, low temperature, caloric restriction, and as is discussed in this AOP, oxidative stress . As a result of changes in these factors, the mitochondrial content, as well as sizes and masses of each of the organelles, is altered . For example, it is generally accepted that increased exercise in an organism increases mitochondrial content and functioning, as there is an increased energy need in those organisms . Therefore, an organism with increased exercise habits would have a less steep slope in the relationship between mitochondrial dysfunction and cell death, as the mitochondrial dysfunction would not be able cause cell death as quickly, since mitochondrial content would be higher requiring a longer time period to accumulate sufficiently to induce apoptosis . This would allow the cell to undergo mitophagy of the injured mitochondria while still continuing to produce adequate energy to keep the cell alive . Similarly, if a cell had just divided, it would be less prepared and capable of dealing with mitochondrial dysfunction, which would allow it to accumulate much faster and would therefore increase the slope between mitochondrial dysfunction and cell death (Jornayvaz and Shulman, 2010).
Some diseases are also known to modulate this relationship, such as early aging and diabetes (Pizzorno, 2014). These diseases increase the slope of the relationship between mitochondrial dysfunction leading to oxidative stress due to the fact that they induce faster accumulation of mitochondrial dysfunction via increased levels of oxidative stress and faster accumulation of mitochondrial DNA damage leading to earlier mitochondrial dysfunction (Nissanka and Moraes, 2018; Zelenka, Dvorak, and Alan, 2015; Wei et al., 2015; Kudryavtseva et al., 2016; Forbes and Thorburn, 2018; Schiffer and Friederich-Persson, 2017).

Response-response relationship:
There is a strong, positive correlation between the increase in mitochondrial dysfunction and the increase in cytotoxicity. This was demonstrated by an article which plotted MTT cell viability assay results and LDH concentration in the cell culture media which showed a negative correlation with a slope of -0.99 and a correlation coefficient of 0.97 (Wang et al., 2016).

Time scale:
There has not yet been an identified time-scale for this relationship. Further research will be required in order to determine the time-scale.

Feedback loops:
There are no feedforward or feedback loops that are known to influence this KER.

Taxonomic applicability:
The domain of applicability only includes vertebrates, as invertebrates and non-animals do not have kidneys (Mahasen, 2016).

References:
Belyaeva, E. A., Sokolova, T. V., Emelyanova, L. V., & Zakharova, I. O. (2012). Mitochondrial
electron transport chain in heavy metal-induced neurotoxicity : Effects of cadmium , mercury , and copper. Thescientificworld, 2012, 1-14. doi:10.1100/2012/136063
Bhatia, D., Capili, A., & Choi, M. E. (2020). Mitochondrial dysfunction in kidney injury,
inflammation, and disease; potential therapeutic approaches. Kidney Res. Clin. Pract., 39(3), 244-258. doi:10.23876/j.krcp.20.082
Cohen, J. J. (1986). Relationship between energy requirements for na reabsorption and other
renal functions. Kidney International, 29(1), 32-40. doi:10.1038/ki.1986.5
Forbes, J. M., & Thorburn, D. R. (2018). Mitochondrial dysfunction in diabetic kidney
disease. Nature Review Nephrology, 14(5), 291. doi:10.1038/nrneph.2018.9
Gao, N., Huang, Z., Liu, H., Hou, J., & Liu, X. (2019). Advances on the toxicity of uranium to
different organisms. Chemosphere, 237, 124548. doi:10.1016/j.chemosphere.2019.124548
Galluzzi, L., Vitale, I., Aaronson, S., & et al. (2018). Molecular mechanisms of cell death:
Recommendations of the nomenclature committee on cell death 2018. Cell Death and Differentiation, 25, 486-541. doi:10.1038/s41418-017-0012-4
Garrido, C., Galluzzi, L., Brunet, M., Puig, P. E., Didelot, C., & Kroemer, G. (2006).
Mecxhanisms of cytochrome c release from mitochondria. Cell Death and Differentiation, 13, 1423-1433. doi:10.1038/sj.cdd.4401950
Hao, Y., Huang, J., Liu, C., Li, H., Liu, J., Zeng, Y., . . . Li, R. (2016). Differential protein
expression in metallothionein protection from depleted uranium-induced nephrotoxicity. Scientific Reports, doi:10.1038/srep38942
Hao, Y., Ren, J., Liu, C., Li, H., Liu, J., Yang, Z., . . . Su, Y. (2014). Zinc protects human kidney
cells from depleted uranium induced apoptosis. Basic & Clinical Pharmacology & Toxicology, 114, 271-280. doi:10.1111/bcpt.12167
Hassani, S., Yaghoubi, H., Khosrokhavar, R., Jafarian, I., Mahayekhi, V., Housseini, M., &
Shahraki, J. (2015). Mechanistic view for toxic effects of arsenic on isolated rat kidney and brain mitochondria. Biologia, 70(5), 683-689. doi:10.1515/biolog-2015-0081
Jornayvaz, F. R., & Shulman, G. I. (2010). Regulation of mitochondrial biogenesis. Essays
Biochem., 47, 69-84. doi:10.1042/bse0470069
Karlsson, H. L., Gustafsson, J., Cronholm, P., & Möller, L. (2009). Size-dependent toxicity of
metal oxide particles—A comparison between nano- and micrometer size. Toxicology Letters, 188(2), 112-118. doi:10.1016/j.toxlet.2009.03.014
Kruidering, M., Van De Water, B., De Heer, E., Mulder, G. J., & Nagelkerke, J. F. (1997).
Cisplatin-induced nephrotoxicity in porcine proximal tubular cells: Mitochondrial dysfunction by inhibition of complexes I to IV of the respiratory chain. The Journal of Pharmacology and Experimental Therapeutics, 280(2), 638-649.
Kudryavtseva, A. V., Krasnov, G. S., Dmitriev, A. A., Alekseev, B. Y., Kardymon, O. L.,
Sadritdinova, A. F., . . . Snezhkina, A. V. (2016). Mitochondrial dysfunction and oxidative stress in aging and cancer. Oncotarget, 7(29), 44879-44905. doi:10.18632/oncotarget.9821
Mahasen, L. M. A. (2016). Evolution of the kidney. Anatomy Physiol. Biochem. Int. J., 1(1),
555554. doi:10.19080/APBIJ.2016.01.555554
Mao, W., Zhang, N. N., Zhou, F. Y., Li, W. X., Liu, H. Y., Feng, J., . . . He, Z. J. (2010).
Cadmium directly induced mitochondrial dysfunction of human embryonic kidney cells. Human and Experimental Toxicology, 30(8), 920-929. doi:10.1177/0960327110384286
Miyayama, T., Arai, Y., Suzuki, N., & Hirano, S. (2013). Mitochondrial electron transport is
inhibited by disappearance of metallothionein in human bronchial epithelial cells follwoing exposure to silver nitrate. Toxicology, 305, 20-29. doi:10.1016/j.tox.2013.01.004
Nissanka, N., & Moraes, C. T. (2018). Mitochondrial DNA damage and reactive oxygen species
in neurodegenerative disease. FEBS Lett., 592(5), 728-742. doi:10.1002/1873-3468.12956
Pizzorno, J. (2014). Mitochondria - fundamental to life and health. Integrative Medicine
(Encinitas), 13(2), 8-15.
Santos, N. A. G., Catão, C. S., Martins, N. M., Curti, C., Bianchi, M. L. P., & Santos, A. C.
(2007). Cisplatin-induced nephrotoxicity is associated with oxidative stress, redox state unbalance, impairment of energetic metabolism and apoptosis in rat kidney mitochondria. Archives of Toxicology, 81(7), 495-504. doi:10.1007/s00204-006-0173-2
Schiffer, T. A., & Friederich-Persson, M. (2017). Mitochondrial reactive oxygen species and
kidney hypoxia in the development of diabetic nephropathy. Front. Physiol., 8:211. doi:10.3389/fphys.2017.00211
Sevrioukova, I. F. (2011). Apoptosis-inducing factor: Structure, function, and redox
regulation. Antioxid Redox Signal., 14(12), 2545-2579. doi:10.1089/ars.2010.3445
Shaki, F., Hosseini, M. J., Ghazi-Khansari, M., & Pourahmad, J. (2012). Toxicity of depleted
uranium on isolated rat kidney mitochondria. Biochimica Et Biophysica Acta - General Subjects, 1820(12), 1940-1950. doi:10.1016/j.bbagen.2012.08.015
Thiébault, C., Carrière, M., Milgram, S., Simon, A., Avoscan, L., & Gouget, B. (2007). Uranium
induces apoptosis and is genotoxic to normal rat kidney (NRK-52E) proximal cells. Toxicological Sciences : An Official Journal of the Society of Toxicology, 98(2), 479-487. doi:kfm130 [pii]
Wang, Y., Wang, S., Jia, L., Zhang, L., Ba, J., Han, D., . . . Wu, Y. (2016). Nickel-refining
fumes induced DNA damage and apoptosis of NIH/3T3 cells via oxidative stress. International Journal of Environmental Research and Public Health, 13(7), 629-644. doi:10.3390/ijerph13070629
Wei, Y., Zhang, Y., Cai, Y., & Xu, M. (2015). The role of mitochondria in mTOR-regulated
longevity. Biol. Rev., 90, 167-181. doi:10.1111/brv.12103
Zelenka, J., Dvorak, A., & Alan, L. (2015). L-lactate protects skin fibroblasts against aging-
asociated mitochondrial dysfunction via mitohormesis. Oxidative Medicine and Cellular Longevity, 2015 doi:10.1155/2015/351698
Zhan, M., Brooks, C., Liu, F., Sun, L., & Zheng, D. (2013). Mitochondrial dynamics: Regulatory
mechanisms and emerging role in renal pathophysiology. Kidney International, 83, 568-581. doi:10.1038/ki.2012.441
Zhang, H., Chang, Z., Mehmood, K., Abbas, R. Z., Nabi, F., Rehman, M. U., . . . Zhou, D.
(2018). Nano copper induces apoptosis in PK-15 cells via a mitochondria-mediated pathway. Biological Trace Element Research, 181(1), 62-70. doi:10.1007/s12011-017-1024-0